2-amino-3-hydroxypyridine
Homo sapiens, Comparative Toxicogenomics Database, MeSH C531569

2-amino-3-hydroxypyridine results in increased expression of mRNA:
- FOS (PMID 31967339)

2-amino-3-hydroxypyridine results in decreased expression of mRNA:
- NFE2L2 (PMID 31967339)
